L-fucopyranose 1-phosphate (Homo sapiens): relations recorded in Recon X
These relations were computed from reaction records, so a cited paper may support only one of the underlying steps.

L-fucopyranose 1-phosphate is produced from GDP-L-fucose(2-); L-fucose.
L-fucopyranose 1-phosphate is used to produce GDP-L-fucose(2-).